Translation initiation factor eIF-2B subunit epsilon (gene EIF2B5, UniProt Q13144, HMDBP08377, locus 3q27.1); also called eIF-2B GDP-GTP exchange factor subunit epsilon

Organism: Homo sapiens
General function: Involved in binding
Specific function: Catalyzes the exchange of eukaryotic initiation factor 2-bound GDP for GTP
Domains: W2 (PF02020)

Associated metabolites
Guanosine triphosphate

Gene Ontology
Function: transferase activity; catalytic activity; binding

References
PMID 14702039, PMID 15489334, PMID 18669648, PMID 19690332, PMID 18691976, PMID 15302935, PMID 17081983, PMID 18088087, PMID 19413330, PMID 16641997, PMID 19007248, PMID 16097034, PMID 11704758, PMID 12707859, PMID 8688466, PMID 12325082